Melk (maternal embryonic leucine zipper kinase)
Mus musculus, PhosphoSitePlus kinase-substrate dataset

Notation: residue and position, then seven residues on each side, with modifiable residues in lower case

Substrates (4):
- Map3k5 (mitogen-activated protein kinase kinase kinase 5): T845 GINPCtEtFTGtLQY in Pkinase (in vivo and in vitro)
- Strap (serine/threonine kinase receptor associated protein): S188 NFNMSVSsMEYIPEG (in vivo and in vitro)
- Zfp622 (zinc finger protein 622): T251 PLGAIPItDCLFCSH in zf-C2H2_2 (in vivo and in vitro, human kinase)
- Trp53 (transformation related protein 53): S18 IsLELPLsQEtFsGL in P53_TAD (in vivo and in vitro)
